Caption: Activation of NLRP3 inflammasome. NLRP3 inflammasome can be activated in several approaches. Pathogens especially bacteria will lead to increase of DAMPs and PAMPs, which will be sensed by NLRP3 protein as well as other pattern-recognition receptors like TLRs. The recognition by TLRs will activate NF-κB pathway and allow the host cell to get into the primed state, where the translation of proinflammatory cytokines is enhanced. The open of P2X7, an ATP-gated ion channel, will lead to K+ efflux which can also activate NLRP3 inflammasome directly. With the presence of gap junction protein pannexin-1, the influx of DAMPs and PAMPs will also increase. For irritants with large size like MSU crystals, they will be transported through lipid vesicles and merge with lysosomes. The crystals will result in lysosomal rupture and in turn activate NLRP3 inflammasome. Moreover, the production of ROS is increased in the recognition of DAMPs and PAMPs as well as lysosomal rupture. Eventually, intensive oxidative stress also initiates the activation. Assembled NLRP3 inflammasome will cleave raw cytokine materials with activated caspase-1 and release the mature interleukin-1β (IL-1β) and interleukin-18 (IL-18) which cause inflammation and pyroptosis. DAMPs, damage-associated molecular patterns; PAMPs, pathogen-associated molecular patterns; LRR, leucine-rich repeat; NACHT, nucleotide-binding and oligomerization domain; PYD, pyrin; CARD, caspase recruitment domain; CASP, caspase-1; ROS, reactive oxygen species.
Paper: Inflammasomes in Inflammation-Induced Cancer. Chu Lin, et al. Front Immunol. 2017;8:271. PMC5350111, F1
Pathway figure: Activation of NLRP3 inflammasome
